GPI-anchor transamidase (gene PIGK, UniProt Q92643, HMDBP11012, locus 1p31.1); also called GPI transamidase, GPI8 homolog, PIG-K, Phosphatidylinositol-glycan biosynthesis class K protein, hGPI8

Organism: Homo sapiens
Type: enzyme
EC: 2.6.1.-
Location: Endoplasmic reticulum membrane; Single-pass type I membrane protein
General function: Involved in cysteine-type endopeptidase activity
Specific function: Mediates GPI anchoring in the endoplasmic reticulum, by replacing a protein's C-terminal GPI attachment signal peptide with a pre-assembled GPI. During this transamidation reaction, the GPI transamidase forms a carbonyl intermediate with the substrate protein
Domains: Peptidase_C13 (PF01650)

Associated metabolites:
Cer(d18:1/12:0); Cer(d18:1/18:1(9Z)); Cer(d18:1/16:0); Cer(d18:1/18:0); Cer(d18:1/20:0); Cer(d18:1/22:0); Cer(d18:1/24:1(15Z)); Cer(d18:1/26:0); Cer(d18:1/24:0); Cer(d18:1/25:0); Cer(t18:0/16:0); Cer(d18:1/23:0); Cer(d18:0/12:0); Cer(d18:0/14:0); Cer(d18:0/16:0); Cer(d18:0/18:0); Cer(d18:0/18:1(11Z)); Cer(d18:0/18:1(9Z)); Cer(d18:0/20:0); Cer(d18:0/22:0); Cer(d18:0/22:1(13Z)); Cer(d18:0/23:0); Cer(d18:0/24:0); Cer(d18:0/24:1(15Z)); Cer(d18:0/25:0); Cer(d18:0/26:0); Cer(d18:0/26:1(17Z)); Cer(d18:1/14:0); Cer(d18:1/18:1(11Z)); Cer(d18:1/22:1(13Z)); Sphingosine; Sphingosine 1-phosphate; Glucosylsphingosine; Galactosylsphingosine; Phytosphingosine; Phytosphingosine-1-P; Sphinganine; Sphinganine 1-phosphate; 3-Dehydrosphinganine; 3-O-Sulfogalactosylceramide (d18:1/24:0); Galabiosylceramide (d18:1/9Z-18:1); Galabiosylceramide (d18:1/16:0); Galabiosylceramide (d18:1/18:0); Galabiosylceramide (d18:1/20:0); Galabiosylceramide (d18:1/22:0); Galabiosylceramide (d18:1/24:1(15Z)); Galabiosylceramide (d18:1/26:1(17Z)); Galabiosylceramide (d18:1/26:0); Galabiosylceramide (d18:1/24:0); Galabiosylceramide (d18:1/25:0); LacCer(d18:1/12:0); LacCer(d18:1/24:1(15Z)); LacCer(d18:1/26:1(17Z)); LacCer(d18:1/26:0); LacCer(d18:1/25:0); Trihexosylceramide (d18:1/12:0); Trihexosylceramide (d18:1/9Z-18:1); Trihexosylceramide (d18:1/16:0); Trihexosylceramide (d18:1/18:0); Trihexosylceramide (d18:1/20:0); Trihexosylceramide (d18:1/22:0); Trihexosylceramide (d18:1/24:1(15Z)); Trihexosylceramide (d18:1/26:1(17Z)); Trihexosylceramide (d18:1/24:0); Trihexosylceramide (d18:1/25:0); Tetrahexosylceramide (d18:1/12:0); Tetrahexosylceramide (d18:1/9Z-18:1); Tetrahexosylceramide (d18:1/16:0); Tetrahexosylceramide (d18:1/18:0); Tetrahexosylceramide (d18:1/20:0); Tetrahexosylceramide (d18:1/22:0); Tetrahexosylceramide (d18:1/24:1(15Z)); Tetrahexosylceramide (d18:1/26:1(17Z)); Tetrahexosylceramide (d18:1/26:0); Tetrahexosylceramide (d18:1/24:0); Tetrahexosylceramide (d18:1/25:0); GlcCer(d18:1/12:0); GlcCer(d18:1/9Z-18:1); GlcCer(d18:1/16:0); GlcCer(d18:1/18:0); GlcCer(d18:1/20:0); GlcCer(d18:1/22:0); GlcCer(d18:1/24:1(15Z)); GlcCer(d18:1/26:1(17Z)); GlcCer(d18:1/26:0); GlcCer(d18:1/24:0); GlcCer(d18:1/25:0); LacCer(d18:1/16:0); Dihydroceramide; Galactosylceramide (d18:1/16:0); Galactosylceramide (d18:1/18:0); Galactosylceramide (d18:1/20:0); Galactosylceramide (d18:1/22:0); Galactosylceramide (d18:1/24:1(15Z)); Galactosylceramide (d18:1/26:1(17Z)); Galactosylceramide (d18:1/18:1(9Z)); LacCer(d18:1/18:0); Lactosyceramide (d18:1/18:1(9Z)); LacCer(d18:1/22:0); LacCer(d18:1/24:0); Inositol-P-ceramide; Mannosyl-diinositol-phosphorylceramide; Mannosyl-inositol-phosphorylceramide; 3-O-Sulfogalactosylceramide (d18:1/12:0); 3-O-Sulfogalactosylceramide (d18:1/14:0); 3-O-Sulfogalactosylceramide (d18:1/16:0); 3-O-Sulfogalactosylceramide (d18:1/18:0); 3-O-Sulfogalactosylceramide (d18:1/20:0); 3-O-Sulfogalactosylceramide (d18:1/22:0); 3-O-Sulfogalactosylceramide (d18:1/18:1(9Z)); 3-O-Sulfogalactosylceramide (d18:1/24:1(15Z)); 3-O-Sulfogalactosylceramide (d18:1/26:1(17Z)); Galactosylceramide (d18:1/12:0); Galactosylceramide (d18:1/14:0); SM(d18:1/18:0); SM(d18:0/16:0); SM(d18:1/16:0); SM(d16:1/24:1(15Z)); SM(d17:1/24:0); SM(d17:1/24:1(15Z)); SM(d18:1/24:0); SM(d18:1/26:0); SM(d19:1/24:1(15Z)); SM(d18:0/12:0); SM(d18:0/14:0); SM(d18:0/18:0); SM(d18:0/18:1(11Z)); SM(d18:0/18:1(9Z)); SM(d18:0/20:0); SM(d18:0/22:0); SM(d18:0/22:1(13Z)); SM(d18:0/23:0); SM(d18:0/24:0); SM(d18:0/24:1(15Z)); SM(d18:1/12:0); SM(d18:1/14:0); SM(d18:1/18:1(11Z)); SM(d18:1/18:1(9Z)); SM(d18:1/20:0); SM(d18:1/22:0); SM(d18:1/22:1(13Z)); SM(d18:1/23:0); SM(d18:1/24:1(15Z)); N-Glycoloylganglioside GM2; N-Glycoloylganglioside GM1; Ganglioside GM3 (d18:1/12:0); Ganglioside GM3 (d18:1/9Z-18:1); Ganglioside GM3 (d18:1/16:0); Ganglioside GM3 (d18:1/18:0); Ganglioside GM3 (d18:1/20:0); Ganglioside GM3 (d18:1/22:0); Ganglioside GM3 (d18:1/24:1(15Z)); Ganglioside GM3 (d18:1/26:1(17Z))); Ganglioside GM3 (d18:1/26:0); Ganglioside GM3 (d18:1/24:0); Ganglioside GM3 (d18:1/25:0); Ganglioside GM1 (18:1/12:0); Ganglioside GM1 (18:1/9Z-18:1); Ganglioside GM1 (18:1/16:0); Ganglioside GM1 (18:1/18:0); Ganglioside GM1 (18:1/20:0); Ganglioside GM1 (18:1/22:0); Ganglioside GM1 (d18:1/24:1(15Z)); Ganglioside GM1 (d18:1/26:1(17Z))); Ganglioside GM1 (d18:1/26:0); Ganglioside GM1 (d18:1/24:0); Ganglioside GM1 (d18:1/25:0); Ganglioside GM2 (d18:1/12:0); Ganglioside GM2 (d18:1/9Z-18:1); Ganglioside GM2 (d18:1/16:0); Ganglioside GM2 (d18:1/18:0); Ganglioside GM2 (d18:1/20:0); Ganglioside GM2 (d18:1/22:0); Ganglioside GM2 (d18:1/24:1(15Z)); Ganglioside GM2 (d18:1/26:1(17Z)); Ganglioside GM2 (d18:1/26:0); Ganglioside GM2 (d18:1/24:0); Ganglioside GM2 (d18:1/25:0); Ganglioside GM1 (d18:0/12:0); Ganglioside GM1 (d18:0/14:0); Ganglioside GM1 (d18:0/16:0); Ganglioside GM1 (d18:0/18:0); Ganglioside GM1 (d18:0/18:1(11Z)); Ganglioside GM1 (d18:0/18:1(9Z)); Ganglioside GM1 (d18:0/20:0); Ganglioside GM1 (d18:0/22:0); Ganglioside GM1 (d18:0/22:1(13Z)); Ganglioside GM1 (d18:0/23:0); Ganglioside GM1 (d18:0/24:0); Ganglioside GM1 (d18:0/24:1(15Z)); Ganglioside GM1 (d18:0/25:0); Ganglioside GM1 (d18:0/26:0); Ganglioside GM1 (d18:0/26:1(17Z)); Ganglioside GM1 (d18:1/14:0); Ganglioside GM1 (d18:1/18:1(11Z)); Ganglioside GM1 (d18:1/22:1(13Z)); Ganglioside GM1 (d18:1/23:0); Ganglioside GM2 (d18:0/12:0); Ganglioside GM2 (d18:0/14:0); Ganglioside GM2 (d18:0/16:0); Ganglioside GM2 (d18:0/18:0); Ganglioside GM2 (d18:0/18:1(11Z)); Ganglioside GM2 (d18:0/18:1(9Z)); Ganglioside GM2 (d18:0/20:0); Ganglioside GM2 (d18:0/22:0); Ganglioside GM2 (d18:0/22:1(13Z)); Ganglioside GM2 (d18:0/23:0); Ganglioside GM2 (d18:0/24:0); Ganglioside GM2 (d18:0/24:1(15Z)); Ganglioside GM2 (d18:0/25:0); Ganglioside GM2 (d18:0/26:0); Ganglioside GM2 (d18:0/26:1(17Z)); Ganglioside GM2 (d18:1/14:0); Ganglioside GM2 (d18:1/18:1(11Z)); Ganglioside GM2 (d18:1/22:1(13Z)); Ganglioside GM2 (d18:1/23:0); Ganglioside GM3 (d18:0/12:0); Ganglioside GM3 (d18:0/14:0); Ganglioside GM3 (d18:0/16:0); Ganglioside GM3 (d18:0/18:0); Ganglioside GM3 (d18:0/18:1(11Z)); Ganglioside GM3 (d18:0/18:1(9Z)); Ganglioside GM3 (d18:0/20:0); Ganglioside GM3 (d18:0/22:0); Ganglioside GM3 (d18:0/22:1(13Z)); Ganglioside GM3 (d18:0/23:0); Ganglioside GM3 (d18:0/24:0); Ganglioside GM3 (d18:0/24:1(15Z)); Ganglioside GM3 (d18:0/25:0); Ganglioside GM3 (d18:0/26:0); Ganglioside GM3 (d18:0/26:1(17Z)); Ganglioside GM3 (d18:1/14:0); Ganglioside GM3 (d18:1/18:1(11Z)); Ganglioside GM3 (d18:1/22:1(13Z)); Ganglioside GM3 (d18:1/23:0); Ganglioside GT1b (d18:0/12:0); Ganglioside GT1b (d18:0/14:0); Ganglioside GT1b (d18:0/16:0); Ganglioside GT1b (d18:0/18:0); Ganglioside GT1b (d18:0/18:1(11Z)); Ganglioside GT1b (d18:0/18:1(9Z)); Ganglioside GT1b (d18:0/20:0); Ganglioside GT1b (d18:0/22:0); Ganglioside GT1b (d18:0/22:1(13Z)); Ganglioside GT1b (d18:0/23:0); Ganglioside GT1b (d18:0/24:0); Ganglioside GT1b (d18:0/24:1(15Z)); Ganglioside GT1b (d18:0/25:0); Ganglioside GT1b (d18:0/26:0); Ganglioside GT1b (d18:0/26:1(17Z)); Ganglioside GT1b (d18:1/12:0); Ganglioside GT1b (d18:1/14:0); Ganglioside GT1b (d18:1/16:0); Ganglioside GT1b (d18:1/18:0); Ganglioside GT1b (d18:1/18:1(11Z)); Ganglioside GT1b (d18:1/18:1(9Z)); Ganglioside GT1b (d18:1/20:0); Ganglioside GT1b (d18:1/22:0); Ganglioside GT1b (d18:1/22:1(13Z)); Ganglioside GT1b (d18:1/23:0); Ganglioside GT1b (d18:1/24:0); Ganglioside GT1b (d18:1/24:1(15Z)); Ganglioside GT1b (d18:1/25:0); Ganglioside GT1b (d18:1/26:0); Ganglioside GT1b (d18:1/26:1(17Z)); Ganglioside GT1c (d18:0/12:0); Ganglioside GT1c (d18:0/14:0); Ganglioside GT1c (d18:0/16:0); Ganglioside GT1c (d18:0/18:0); Ganglioside GT1c (d18:0/18:1(11Z)); Ganglioside GT1c (d18:0/18:1(9Z)); Ganglioside GT1c (d18:0/20:0); Ganglioside GT1c (d18:0/22:0); Ganglioside GT1c (d18:0/22:1(13Z)); Ganglioside GT1c (d18:0/23:0); Ganglioside GT1c (d18:0/24:0); Ganglioside GT1c (d18:0/24:1(15Z)); Ganglioside GT1c (d18:0/25:0); Ganglioside GT1c (d18:0/26:0); Ganglioside GT1c (d18:0/26:1(17Z)); Ganglioside GT1c (d18:1/12:0); Ganglioside GT1c (d18:1/14:0); Ganglioside GT1c (d18:1/16:0); Ganglioside GT1c (d18:1/18:0); Ganglioside GT1c (d18:1/18:1(11Z)); Ganglioside GT1c (d18:1/18:1(9Z)); Ganglioside GT1c (d18:1/20:0); Ganglioside GT1c (d18:1/22:0); Ganglioside GT1c (d18:1/22:1(13Z)); Ganglioside GT1c (d18:1/23:0); Ganglioside GT1c (d18:1/24:0); Ganglioside GT1c (d18:1/24:1(15Z)); Ganglioside GT1c (d18:1/25:0); Ganglioside GT1c (d18:1/26:0); Ganglioside GT1c (d18:1/26:1(17Z)); Ganglioside GT2 (d18:0/12:0); Ganglioside GT2 (d18:0/14:0); Ganglioside GT2 (d18:0/16:0); Ganglioside GT2 (d18:0/18:0); Ganglioside GT2 (d18:0/18:1(11Z)); Ganglioside GT2 (d18:0/18:1(9Z)); Ganglioside GT2 (d18:0/20:0); Ganglioside GT2 (d18:0/22:0); Ganglioside GT2 (d18:0/22:1(13Z)); Ganglioside GT2 (d18:0/23:0); Ganglioside GT2 (d18:0/24:0); Ganglioside GT2 (d18:0/24:1(15Z)); Ganglioside GT2 (d18:0/25:0); Ganglioside GT2 (d18:0/26:0); Ganglioside GT2 (d18:0/26:1(17Z)); Ganglioside GT2 (d18:1/12:0); Ganglioside GT2 (d18:1/14:0); Ganglioside GT2 (d18:1/16:0); Ganglioside GT2 (d18:1/18:0); Ganglioside GT2 (d18:1/18:1(11Z)); Ganglioside GT2 (d18:1/18:1(9Z)); Ganglioside GT2 (d18:1/20:0); Ganglioside GT2 (d18:1/22:0); Ganglioside GT2 (d18:1/22:1(13Z)); Ganglioside GT2 (d18:1/23:0); Ganglioside GT2 (d18:1/24:0); Ganglioside GT2 (d18:1/24:1(15Z)); Ganglioside GT2 (d18:1/25:0); Ganglioside GT2 (d18:1/26:0); Ganglioside GT2 (d18:1/26:1(17Z)); Ganglioside GT3 (d18:0/12:0); Ganglioside GT3 (d18:0/14:0); Ganglioside GT3 (d18:0/16:0); Ganglioside GT3 (d18:0/18:0); Ganglioside GT3 (d18:0/18:1(11Z)); Ganglioside GT3 (d18:0/18:1(9Z)); Ganglioside GT3 (d18:0/20:0); Ganglioside GT3 (d18:0/22:0); Ganglioside GT3 (d18:0/22:1(13Z)); Ganglioside GT3 (d18:0/23:0); Ganglioside GT3 (d18:0/24:0); Ganglioside GT3 (d18:0/24:1(15Z)); Ganglioside GT3 (d18:0/25:0); Ganglioside GT3 (d18:0/26:0); Ganglioside GT3 (d18:0/26:1(17Z)); Ganglioside GT3 (d18:1/12:0); Ganglioside GT3 (d18:1/14:0); Ganglioside GT3 (d18:1/16:0); Ganglioside GT3 (d18:1/18:0); Ganglioside GT3 (d18:1/18:1(11Z)); Ganglioside GT3 (d18:1/18:1(9Z)); Ganglioside GT3 (d18:1/20:0); Ganglioside GT3 (d18:1/22:0); Ganglioside GT3 (d18:1/22:1(13Z)); Ganglioside GT3 (d18:1/23:0); Ganglioside GT3 (d18:1/24:0); Ganglioside GT3 (d18:1/24:1(15Z)); Ganglioside GT3 (d18:1/25:0); Ganglioside GT3 (d18:1/26:0); Ganglioside GT3 (d18:1/26:1(17Z)); Ganglioside GD3 (d18:1/12:0); Ganglioside GD3 (d18:1/9Z-18:1); Ganglioside GD3 (d18:1/16:0); Ganglioside GD3 (d18:1/18:0); Ganglioside GD3 (d18:1/20:0); Ganglioside GD3 (d18:1/22:0); Ganglioside GD3 (d18:1/24:1(15Z)); Ganglioside GD3 (d18:1/26:1(17Z)); Ganglioside GD3 (d18:1/26:0); Ganglioside GD3 (d18:1/24:0); Ganglioside GD3 (d18:1/25:0); Ganglioside GD2 (d18:1/12:0); Ganglioside GD2 (d18:1/9Z-18:1); Ganglioside GD2 (d18:1/16:0); Ganglioside GD2 (d18:1/18:0); Ganglioside GD2 (d18:1/20:0); Ganglioside GD2 (d18:1/22:0); Ganglioside GD2 (d18:1/24:1(15Z)); Ganglioside GD2 (d18:1/26:1(15Z)); Ganglioside GD2 (d18:1/26:0); Ganglioside GD2 (d18:1/24:0); Ganglioside GD2 (d18:1/25:0); Ganglioside GD1a (d18:0/12:0); Ganglioside GD1a (d18:0/14:0); Ganglioside GD1a (d18:0/16:0); Ganglioside GD1a (d18:0/18:0); Ganglioside GD1a (d18:0/18:1(11Z)); Ganglioside GD1a (d18:0/18:1(9Z)); Ganglioside GD1a (d18:0/20:0); Ganglioside GD1a (d18:0/22:0); Ganglioside GD1a (d18:0/22:1(13Z)); Ganglioside GD1a (d18:0/23:0); Ganglioside GD1a (d18:0/24:0); Ganglioside GD1a (d18:0/24:1(15Z)); Ganglioside GD1a (d18:0/25:0); Ganglioside GD1a (d18:0/26:0); Ganglioside GD1a (d18:0/26:1(17Z)); Ganglioside GD1a (d18:1/12:0); Ganglioside GD1a (d18:1/14:0); Ganglioside GD1a (d18:1/16:0); Ganglioside GD1a (d18:1/18:0); Ganglioside GD1a (d18:1/18:1(11Z)); Ganglioside GD1a (d18:1/18:1(9Z)); Ganglioside GD1a (d18:1/20:0); Ganglioside GD1a (d18:1/22:0); Ganglioside GD1a (d18:1/22:1(13Z)); Ganglioside GD1a (d18:1/23:0); Ganglioside GD1a (d18:1/24:0); Ganglioside GD1a (d18:1/24:1(15Z)); Ganglioside GD1a (d18:1/25:0); Ganglioside GD1a (d18:1/26:0); Ganglioside GD1a (d18:1/26:1(17Z)); Ganglioside GD1b (d18:0/12:0); Ganglioside GD1b (d18:0/14:0); Ganglioside GD1b (d18:0/16:0); Ganglioside GD1b (d18:0/18:0); Ganglioside GD1b (d18:0/18:1(11Z)); Ganglioside GD1b (d18:0/18:1(9Z)); Ganglioside GD1b (d18:0/20:0); Ganglioside GD1b (d18:0/22:0); Ganglioside GD1b (d18:0/22:1(13Z)); Ganglioside GD1b (d18:0/23:0); Ganglioside GD1b (d18:0/24:0); Ganglioside GD1b (d18:0/24:1(15Z)); Ganglioside GD1b (d18:0/25:0); Ganglioside GD1b (d18:0/26:0); Ganglioside GD1b (d18:0/26:1(17Z)); Ganglioside GD1b (d18:1/12:0); Ganglioside GD1b (d18:1/14:0); Ganglioside GD1b (d18:1/16:0); Ganglioside GD1b (d18:1/18:0); Ganglioside GD1b (d18:1/18:1(11Z)); Ganglioside GD1b (d18:1/18:1(9Z)); Ganglioside GD1b (d18:1/20:0); Ganglioside GD1b (d18:1/22:0); Ganglioside GD1b (d18:1/22:1(13Z)); Ganglioside GD1b (d18:1/23:0); Ganglioside GD1b (d18:1/24:0); Ganglioside GD1b (d18:1/24:1(15Z)); Ganglioside GD1b (d18:1/25:0); Ganglioside GD1b (d18:1/26:0); Ganglioside GD1b (d18:1/26:1(17Z)); Ganglioside GD2 (d18:0/12:0); Ganglioside GD2 (d18:0/14:0); Ganglioside GD2 (d18:0/16:0); Ganglioside GD2 (d18:0/18:0); Ganglioside GD2 (d18:0/18:1(11Z)); Ganglioside GD2 (d18:0/18:1(9Z)); Ganglioside GD2 (d18:0/20:0); Ganglioside GD2 (d18:0/22:0); Ganglioside GD2 (d18:0/22:1(13Z)); Ganglioside GD2 (d18:0/23:0); Ganglioside GD2 (d18:0/24:0); Ganglioside GD2 (d18:0/24:1(15Z)); Ganglioside GD2 (d18:0/25:0); Ganglioside GD2 (d18:0/26:0); Ganglioside GD2 (d18:0/26:1(17Z)); Ganglioside GD2 (d18:1/14:0); Ganglioside GD2 (d18:1/18:1(11Z)); Ganglioside GD2 (d18:1/22:1(13Z)); Ganglioside GD2 (d18:1/23:0); Ganglioside GD3 (d18:0/12:0); Ganglioside GD3 (d18:0/14:0); Ganglioside GD3 (d18:0/16:0); Ganglioside GD3 (d18:0/18:0); Ganglioside GD3 (d18:0/18:1(11Z)); Ganglioside GD3 (d18:0/18:1(9Z)); Ganglioside GD3 (d18:0/20:0); Ganglioside GD3 (d18:0/22:0); Ganglioside GD3 (d18:0/22:1(13Z)); Ganglioside GD3 (d18:0/23:0); Ganglioside GD3 (d18:0/24:0); Ganglioside GD3 (d18:0/24:1(15Z)); Ganglioside GD3 (d18:0/25:0); Ganglioside GD3 (d18:0/26:0); Ganglioside GD3 (d18:0/26:1(17Z)); Ganglioside GD3 (d18:1/14:0); Ganglioside GD3 (d18:1/18:1(11Z)); Ganglioside GD3 (d18:1/22:1(13Z)); Ganglioside GD3 (d18:1/23:0); Ganglioside GQ1c (d18:0/12:0); Ganglioside GQ1c (d18:0/14:0); Ganglioside GQ1c (d18:0/16:0); Ganglioside GQ1c (d18:0/18:0); Ganglioside GQ1c (d18:0/18:1(11Z)); Ganglioside GQ1c (d18:0/18:1(9Z)); Ganglioside GQ1c (d18:0/20:0); Ganglioside GQ1c (d18:0/22:0); Ganglioside GQ1c (d18:0/22:1(13Z)); Ganglioside GQ1c (d18:0/23:0); Ganglioside GQ1c (d18:0/24:0); Ganglioside GQ1c (d18:0/24:1(15Z)); Ganglioside GQ1c (d18:0/25:0); Ganglioside GQ1c (d18:0/26:0); Ganglioside GQ1c (d18:0/26:1(17Z)); Ganglioside GQ1c (d18:1/12:0); Ganglioside GQ1c (d18:1/14:0); Ganglioside GQ1c (d18:1/16:0); Ganglioside GQ1c (d18:1/18:0); Ganglioside GQ1c (d18:1/18:1(11Z)); Ganglioside GQ1c (d18:1/18:1(9Z)); Ganglioside GQ1c (d18:1/20:0); Ganglioside GQ1c (d18:1/22:0); Ganglioside GQ1c (d18:1/22:1(13Z)); Ganglioside GQ1c (d18:1/23:0); Ganglioside GQ1c (d18:1/24:0); Ganglioside GQ1c (d18:1/24:1(15Z)); Ganglioside GQ1c (d18:1/25:0); Ganglioside GQ1c (d18:1/26:0); Ganglioside GQ1c (d18:1/26:1(17Z)); SM(d18:1/26:1(17Z)); SM(d18:0/14:1(9Z)(OH)); SM(d18:0/16:1(9Z)(OH)); SM(d18:0/16:1(9Z)); SM(d18:0/20:2(11Z,14Z)); SM(d18:0/22:1(13Z)(OH)); SM(d18:0/22:2(13Z,16Z)(OH)); SM(d18:0/22:3(10Z,13Z,16Z)); SM(d18:0/24:1(15Z)(OH))

Gene Ontology:
Function: hydrolase activity; cysteine-type endopeptidase activity; endopeptidase activity; peptidase activity, acting on l-amino acid peptides; peptidase activity; catalytic activity
Process: proteolysis; protein metabolic process; macromolecule metabolic process; metabolic process

References:
PMID 14702039, PMID 15489334, PMID 16710414, PMID 11483512, PMID 12582175, PMID 8978684, PMID 9356492, PMID 10793132